Compound: Cercosporin
KEGG compound C10309

Properties
  Formula: C29H26O10
  Exact mass: 534.1526
  Mol weight: 534.51

Cross-references
  CAS: 35082-49-6
  PubChem: 12495
  ChEBI: 3556
  KNApSAcK: C00002801
  NIKKAJI: J18.014I J423.406E
